DR1
Organism: Homo sapiens

Complexes listed under this subunit:
1. NC2 complex: DR1, DRAP1 [Compleat, ComplexPortal, SIGNOR, hu.MAP; PMID 32238450, 14755292, 11461703, 8948634]